Caption: The overview of the sulfur-oxidizing pathway (a complete Sox system, FCSD system and SQR/PDO system), genes of FCSD system (Reut_A3262 and Reut_A3261), and sox genes cluster (Reut_A3258 to Reut_A3249) in C. pinatubonensis JMP134. The truncated Sox system consists of SoxXA, SoxYZ and SoxB. Regulator genes are highlighted in red. The gene Reut_A3260, 3256, 3253 and 3250 encode a predicted O-acetylserine/cysteine exporter, cytochrome c, DsrE family protein and a TlpA family protein, respectively. To make them easier to follow, the sulfur atoms that come from thiosulfate are highlighted in red
Paper: An ArsR-type transcriptional regulator, SoxR, regulates sulfur oxidization (Sox) system in Cupriavidus pinatubonensis JMP134. Rui Gao, et al. BMC Microbiol. 2026;26(NA). PMC13122954, F1
Pathway figure: Overview of the sulfur-oxidizing pathway (a complete Sox system, FCSD system and SQR/PDO system), genes of FCSD system (Reut_A3262 and Reut_A3261), and sox genes cluster (Reut_A3258 to Reut_A3249) in C
